Growth Control by Committee – Intercellular Junctions, Cell Polarity, and the Cytoskeleton Regulate Hippo Signaling
Growth Control by Committee – Intercellular Junctions, Cell Polarity, and the Cytoskeleton Regulate Hippo Signaling. Julian C. Boggiano, et al. Dev Cell. ;22(4):695-702. PMC3376383, F1

The FERM domain proteins Merlin and Expanded/FMD6 have been proposed to function upstream of the core kinase signaling cassette together with the WW domain protein Kibra. The sterile 20 kinase Tao-1 directly phosphorylates Hippo and MST kinases in vitro and promotes pathway activation in vivo. The scaffolding proteins Salvador/WW45 and Mats/Mob promote Hippo/MST and Warts/Lats kinase activity, respectively. Hippo/MST phosphorylates Warts/Lats, which in turn phosphorylates Yorkie/Yap to promote 14-3-3 binding. 14-3-3 sequesters Yorkie/Yap in the cytoplasm, preventing the transcription of target genes that promote tissue growth. In addition, Fat signaling (not shown) has been shown to regulate Warts stability and Yorkie activation in parallel to Hippo.
